L-lysine biosynthesis via DAP pathway in Escherichia coli (strain K12 / MC4100 / BW2952)

Class: Amino-acid biosynthesis

Sub-pathway: (S)-tetrahydrodipicolinate from L-aspartate
Step 4 of 4: 4-hydroxy-tetrahydrodipicolinate reductase, gene dapB (BWG_0029), UniProt C4ZPV7, EC 1.17.1.8
  (S)-2,3,4,5-tetrahydrodipicolinate + NAD(+) + H2O = (2S,4S)-4-hydroxy-2,3,4,5-tetrahydrodipicolinate + NADH + H(+) [RHEA:35323]
  (S)-2,3,4,5-tetrahydrodipicolinate + NADP(+) + H2O = (2S,4S)-4-hydroxy-2,3,4,5-tetrahydrodipicolinate + NADPH + H(+) [RHEA:35331]
  Location: Cytoplasm
  Function: Catalyzes the conversion of 4-hydroxy-tetrahydrodipicolinate (HTPA) to tetrahydrodipicolinate.
  Evidence for the pathway: by sequence model

Sub-pathway: LL-2,6-diaminopimelate from (S)-tetrahydrodipicolinate (succinylase route)
Step 1 of 3: 2,3,4,5-tetrahydropyridine-2,6-dicarboxylate N-succinyltransferase, gene dapD (BWG_0158), UniProt C4ZRQ8, EC 2.3.1.117
  (S)-2,3,4,5-tetrahydrodipicolinate + succinyl-CoA + H2O = (S)-2-succinylamino-6-oxoheptanedioate + CoA [RHEA:17325]
  Location: Cytoplasm
  Evidence for the pathway: by sequence model
Step 3 of 3: Succinyl-diaminopimelate desuccinylase, gene dapE (BWG_2235), UniProt C4ZX46, EC 3.5.1.18
  N-succinyl-(2S,6S)-2,6-diaminopimelate + H2O = (2S,6S)-2,6-diaminopimelate + succinate [RHEA:22608]
  Cofactors: Zn(2+), Co(2+)
  Function: Catalyzes the hydrolysis of N-succinyl-L,L-diaminopimelic acid (SDAP), forming succinate and LL-2,6-diaminopimelate (DAP), an intermediate involved in the bacterial biosynthesis of lysine and meso-diaminopimelic acid, an essential component of bacterial cell walls.
  Evidence for the pathway: by sequence model

Sub-pathway: DL-2,6-diaminopimelate from LL-2,6-diaminopimelate
Step 1 of 1: Diaminopimelate epimerase, gene dapF (BWG_3488), UniProt C4ZZ73, EC 5.1.1.7
  (2S,6S)-2,6-diaminopimelate = meso-2,6-diaminopimelate [RHEA:15393]
  Location: Cytoplasm
  Evidence for the pathway: by sequence model
